GlmR regulon
Shewanella loihica PV-4, RegPrecise 3

Biological process: Lipopolysaccharide biosynthesis
Effector: Glucosamine-6-phosphate
Regulator family: DeoR
Regulator locus tag: Shew_3840
Regulog: GlmR - Shewanellaceae
Regulator type: Transcription factor
Regulation mode: repressor
Size: 2 genes in 1 operons
Method: comparative genomics reconstruction; positions are relative to the first gene's start codon

Regulated operons:
- glmR-glmS. Site: ATCTTTCGAAACGAAACTT at -33 (score 6.4). Genes: glmR (Shew_3840): Transcriptional regulator of glmS gene, DeoR family; glmS (Shew_3839): Glucosamine--fructose-6-phosphate aminotransferase [isomerizing] (EC 2.6.1.16).
